# DGCR8-ILF3 complex

Organism: Homo sapiens
Source: CORUM
Cell line: HeLa cells, HEK293 cells
Purification: coimmunoprecipitation
Reference: PMID 17765891

The authors found that ILF3 is associated with both DGCR8 and Exportin5 (XPO5), although DGCR8 is not associated with XPO5.

Subunits (2):
- DGCR8 (DGCR8 microprocessor complex subunit): Microprocessor complex subunit DGCR8
- ILF3 (interleukin enhancer binding factor 3): Interleukin enhancer-binding factor 3

Functions: RNA binding; nucleolus; RNA processing
